enteric nervous system development enabled by etv1 Drer
GO-CAM causal activity model. Organism: Danio rerio.
Gene products: ache, etv1, flot1a, gfra1a, oprd1b, oprl1, rufy3, vgf, vipb

Activities:
1. activity of etv1 [mutant phenotype: PMID 38809858]
   is causally upstream of or within enteric nervous system development [mutant phenotype: PMID 38809858]

2. activity of flot1a [mutant phenotype: PMID 38809858]
   is causally upstream of or within enteric nervous system development [mutant phenotype: PMID 38809858]

3. activity of gfra1a [mutant phenotype: PMID 38809858]
   is causally upstream of or within enteric nervous system development [mutant phenotype: PMID 38809858]

4. activity of oprd1b [mutant phenotype: PMID 38809858]
   is causally upstream of or within enteric nervous system development [mutant phenotype: PMID 38809858]

5. activity of oprl1 [mutant phenotype: PMID 38809858]
   is causally upstream of or within enteric nervous system development [mutant phenotype: PMID 38809858]

6. activity of rufy3 [mutant phenotype: PMID 38809858]
   is causally upstream of or within enteric nervous system development [mutant phenotype: PMID 38809858]

7. activity of vgf [mutant phenotype: PMID 38809858]
   is causally upstream of or within enteric nervous system development [mutant phenotype: PMID 38809858]

8. activity of vipb [mutant phenotype: PMID 38809858]
   is causally upstream of or within enteric nervous system development [mutant phenotype: PMID 38809858]

9. activity of ache [mutant phenotype: PMID 38809858]
   is causally upstream of or within enteric nervous system development [mutant phenotype: PMID 38809858]